Decreased spermatogenesis leads to Decrease of egg production and cummulative fecundity
Key event relationship 2388, AOP-Wiki
Upstream event: Decreased spermatogenesis
Downstream event: Decrease of egg production and cummulative fecundity

Part of:
- Deposition of ionizing energy leads to population decline via impaired meiosis (AOP 396)